Reaction: UDP + H(+) + kaempferol 3-O-alpha-L-rhamnoside = UDP-beta-L-rhamnose + kaempferol
Mass and charge balanced.

The same reaction in each source database:
- KEGG: Kaempferol + UDP-L-rhamnose <=> Afzelin + UDP
- MetaCyc: UDP-beta-L-rhamnose + kaempferol => kaempferol-3-O-alpha-L-rhamnopyranoside + UDP + H+
- Rhea: kaempferol + UDP-beta-L-rhamnose = kaempferol 3-O-alpha-L-rhamnoside + UDP + H(+)
- ModelSEED: UDP-L-rhamnose + Kaempferol = UDP + Afzelin
- ModelSEED: UDP-L-rhamnose + Kaempferol = UDP + kaempferol-3-O-rhamnopyranoside

Names: UDP-L-rhamnose:kaempferol 3-O-rhamnosyltransferase; kaempferol 3-rhamnosyltransferase; R09802; RXN1F-474; reac_1204
EC numbers: 2.4.1; 2.4.1.-
Source identifiers: KEGG R09802, MetaCyc RXN1F-474, Rhea 61164, ModelSEED rxn16643, ModelSEED rxn31010
MetaNetX MNXR123449
